potassium voltage-gated channel delayed-rectifier subfamily S member 2
KEGG ortholog K04932
Symbol: KCNS2, KV9.2

## Functional classification
KEGG Orthology (KO) > Brite Hierarchies > Protein families: signaling and cellular processes > Ion channels
Ion channels > Voltage-gated cation channels > Potassium channel, voltage-gated (Kv)

## Genes in model organisms
Homo sapiens (human): KCNS2
Mus musculus (house mouse): Kcns2
Rattus norvegicus (rat): Kcns2

## Cross-references
GO: 0005251
TC: 1.A.1.2.16

## References
Salinas M et al. New modulatory alpha subunits for mammalian Shab K+ channels. J Biol Chem 272:24371-9 (1997) PMID:9305895
